Organism: Escherichia coli K-12
EC: 2.3.1.61
Copies in the complex: 24

Function
Involved in transferase activity, transferring acyl groups. The 2-oxoglutarate dehydrogenase complex catalyzes the overall conversion of 2-oxoglutarate to succinyl-CoA and CO(2). It contains multiple copies of three enzymatic components:2- oxoglutarate dehydrogenase (E1), dihydrolipoamide succinyltransferase (E2) and lipoamide dehydrogenase (E3).

Reactions catalysed
a [2-oxoglutarate dehydrogenase E2 protein] N6-S-succinyldihydrolipoyl-L-lysine + Succinyl-CoA => a [2-oxoglutarate dehydrogenase E2 protein] N6-dihydrolipoyl-L-lysine + Coenzyme A

Enzyme or complex: dihydrolipoyltranssuccinylase (Dihydrolipoyllysine-residue succinyltransferase component of 2-oxoglutarate dehydrogenase complex, sucB, UniProt P0AFG6)